An enzyme class
Reactions measured:
- ATP + L-Methionine + tRNA(Met) <-> Diphosphate + AMP + L-Methionyl-tRNA(Met)
- ATP + Selenomethionine + tRNA(Met) <-> Diphosphate + AMP + Selenomethionyl-tRNA(Met)

EC 6.1.1.10, methionine---tRNA ligase (SABIO-RK enzyme)
Other names: L-methionine:tRNAMet ligase (AMP-forming); methionyl-tRNA synthetase; methionyl-transfer ribonucleic acid synthetase; methionyl-transfer ribonucleate synthetase; methionyl-transfer RNA synthetase; methionine translase; MetRS
Class: Ligases > Forming carbon-oxygen bonds > Ligases forming aminoacyl-tRNA and related compounds